Tex14 (MGI:MGI:1933227)
GO-CAM causal activity model. Organism: Mus musculus.

Annotated activities:
- Tex14 acts causally upstream of or within cellular response to leukemia inhibitory factor [expression pattern: PMID 20439489]
- Tex14 acts causally upstream of or within negative regulation of protein binding [direct assay: PMID 20176808]
- Tex14 acts causally upstream of or within negative regulation of cytokinesis [direct assay: PMID 20176808]
- Tex14 has protein binding; input Cep55 [physical interaction: PMID 20176808]
Other statements:
- Tex14 (located in intercellular bridge (part of male germ cell; part of testis)) [direct assay: PMID 20176808]